MNXR200382: reaction in the MetaNetX namespace

Reaction: an L-glutaminyl-[tRNAGln] (MNXM10916) + AMP (MNXM728294) = (L-glutaminyl)adenylate (MNXM1560071) + a tRNAGln (MNXM71)
Not balanced or not checked.
Compounds:
- an L-glutaminyl-[tRNAGln] (MNXM10916; metacycM:Charged-GLN-tRNAs), C33H43N13O23P3*, charge -2, SMILES [*]OP(=O)([O-])OC[C@H]1O[C@@H](N2C=CC(N)=NC2=O)[C@H](O)[C@@H]1OP(=O)([O-])OC[C@H]1O[C@@H](N2C=CC(N)=NC2=O)[C@H](O)[C@@H]1OP(=O)([O-])OC[C@H]1O[C@@H](N2C=NC3=C(N)N=CN=C32)[C@H](OC(=O)[C@@H]([NH3+])CCC(N)=O)[C@@H]1O
- AMP (MNXM728294; chebi:456215), C10H12N5O7P, charge -2, SMILES NC1=NC=NC2=C1N=CN2[C@@H]1O[C@H](COP(=O)([O-])[O-])[C@@H](O)[C@H]1O
- (L-glutaminyl)adenylate (MNXM1560071; metacycM:CPD-26474), C15H22N7O9P, charge 0, SMILES NC(=O)CC[C@H]([NH3+])C(=O)OP(=O)([O-])OC[C@H]1O[C@@H](N2C=NC3=C(N)N=CN=C32)[C@H](O)[C@@H]1O
- a tRNAGln (MNXM71; metacycM:GLN-tRNAs), C28H34N11O21P3*, charge -3, SMILES [*]OP(=O)([O-])OC[C@H]1O[C@@H](N2C=CC(N)=NC2=O)[C@H](O)[C@@H]1OP(=O)([O-])OC[C@H]1O[C@@H](N2C=CC(N)=NC2=O)[C@H](O)[C@@H]1OP(=O)([O-])OC[C@H]1O[C@@H](N2C=NC3=C(N)N=CN=C32)[C@H](O)[C@@H]1O

The same reaction in each source database:
- MetaCyc RXN-23911: (L-glutaminyl)adenylate + a tRNAGln => an L-glutaminyl-[tRNAGln] + AMP + H+
